Caption: Simplified biosynthetic pathway from β-carotene to orobanchol. The steps from β-carotene to carlactone are believed to require only three enzymes: one isomerase and two carotenoid cleavage dioxygenases, all of which are found in the plastid. The subsequent conversion to strigolactones such as orobanchol is less well understood but apparently occurs outside the plastid and requires a cytochrome P450 enzyme.
Paper: Q&A: What are strigolactones and why are they important to plants and soil microbes?. Steven M Smith. BMC Biol. 2014;12:19-19. PMC3994223, F5
Pathway figure: Simplified biosynthetic pathway from Beta-carotene to orobanchol
